Automatic matches of the figure's words to Homo sapiens gene names (unchecked): GATA6, NANOG, FGF4

Caption: GATA6 potentiates the upregulation of FGFR2, thereby cell-autonomously stimulating the FGF/ERK pathway, activated by FGF4. Increased ERK signaling leads to repression of NANOG, which in turn releases GATA6 repression. This feedback loop reinforces a PrE fate. In EPI cells, very low levels of GATA6 maintain but do not up-regulate FGFR2. Baseline levels of the receptor allows for marginal induction of FGF/ERK signaling, which in turn moderate NANOG levels.
Paper: GATA6 Levels Modulate Primitive Endoderm Cell Fate Choice and Timing in the Mouse Blastocyst. Nadine Schrode, et al. Dev Cell. 2014 May 27;29(4):454-467. PMC4103658, F7
Pathway figure: GATA6 Levels Modulate Primitive Endoderm Cell Fate Choice and Timing in the Mouse Blastocyst.
